MNXR185421: dimethylnonatriene synthase

Reaction: but-3-en-2-one + Flavin + (3E)-4,8-dimethylnona-1,3,7-triene + 2 H2O = Reduced flavin + (3S,6E)-nerolidol + O2
Not balanced or not checked.
EC numbers: 1.14.14.59 (dimethylnonatriene synthase)

The same reaction in each source database:
- ModelSEED rxn43890: O2 + Nerolidol + Reduced flavin = 2 H2O + H+ + Flavin + (3E)-4,8-dimethyl-1,3,7-nonatriene + 1-buten-3-one
